Automatic matches of the figure's words to Homo sapiens gene names (unchecked): PTEN, TSC2, RHEB

Caption: The pathway from PI3K to TOR. Recent publications have focused on the PI3K-PTEN interactions and on the role of AKT in oncogenic, PI3K-driven signaling. Loss of PTEN has differential effects on PI3K isoforms. The lack of correlation between oncogenic activity of PI3K and signaling through AKT suggests new crosstalks and alternative pathways. PIP2, phosphoinositide 4,5 bisphosphate; PIP3, phosphoinositide 3,4,5 trisphosphate; PDK1, phosphoinositide-dependent kinase; TSC1/TSC2, tuberous sclerosis complex; RHEB, RAS homolog enriched in brain.
Paper: PI 3-Kinase and Cancer: Changing Accents. Peter K. Vogt, et al. Curr Opin Genet Dev. ;19(1):12-17. PMC2746202, Figure 1
Pathway figure: Pathway from PI3K to TOR
